Glyoxylate, anapleurotic and succinyl CoA (GAS) pathway
Mycobacterium tuberculosis pathway, WikiPathways WP2638
Classified as: classic metabolic pathway

Schematic of the GAS pathway which is characterised by flux through the glyoxylate shunt and anaplerotic reactions for oxidation of pyruvate and succinyl CoA synthetase for the generation of succinyl CoA.

From doi:10.1371/journal.ppat.1002091

Steps of the pathway (the order is not curated; it follows the arrows of the diagram):
1. (phosphoenolpyruvate, Pyruvate) leads to CO₂
2. (phosphoenolpyruvate, Pyruvate) leads to Ac (catalysed by CO₂)
3. Ac leads to (Citrate, Isocitrate)
4. (Citrate, Isocitrate) leads to CO₂
5. (Citrate, Isocitrate) leads to O₂
6. (Citrate, Isocitrate) leads to glyoxylate
7. (Citrate, Isocitrate) leads to Succinate
8. O₂ leads to CO₂
9. O₂ leads to Succinyl-CoA
10. Succinyl-CoA leads to Succinyl-CoA
11. Succinate leads to Succinyl-CoA
12. L-Malate + glyoxylate is converted to Oxaloacetate + (Citrate, Isocitrate)

Small molecules: Succinyl-CoA (Chemspider 83179), Succinate (Chemspider 140973), CO₂ (Chemspider 274), Oxaloacetate (Chemspider 2509917), phosphoenolpyruvate (Chemspider 980), glyoxylate (Chemspider 2849615), L-Malate (Chemspider 4573566), Citrate (Chemspider 29081), O₂ (Chemspider 952), Isocitrate (Chemspider 4573809), Pyruvate (Chemspider 96901)

References:
- Beste DJ et al. (2011) 13C metabolic flux analysis identifies an unusual route for pyruvate dissimilation in mycobacteria which requires isocitrate lyase and carbon dioxide fixation. PLoS Pathog. PMID 21814509